# Membrane_blebbing
Type: phenotype
Organism: Homo sapiens
Identifier: SIGNOR-PH24

Curated causal relations that act on it:
AGTR1 (Type-1 angiotensin II receptor) up-regulates Membrane_blebbing (phenotype) (indirect).
  Evidence (PMID 20181817; Homo sapiens, HEK-293 cell): Stimulation of AT1 R Induces Membrane Blebbing.

CASP3 (Caspase-3) up-regulates Membrane_blebbing (phenotype) (indirect).
  Evidence (PMID 10200555; Homo sapiens, brain): Caspase-3 is required for blebbing, chromatin condensation and dna fragmentation

Caspase 3 complex (complex: CASP3) up-regulates Membrane_blebbing (phenotype) (indirect).
  Evidence (PMID 10200555; Homo sapiens, brain): Caspase-3 is required for blebbing, chromatin condensation and dna fragmentation

LMNA (Prelamin-A/C) up-regulates Membrane_blebbing (phenotype) (indirect).
  Evidence (PMID 23401537): Mammalian lamin meshworks consist of two types of lamin proteins, A type and B type, and it has been reported that nuclear blebs are enriched in A-type lamins.

ROCK1 (Rho-associated protein kinase 1) up-regulates Membrane_blebbing (phenotype) (indirect).
  Evidence (PMID 11283607; Homo sapiens; Cleaved by CASP3): Activation of rock i by caspase-3 seems to be responsible for bleb formation in apoptotic cells.

SPTAN1 (Spectrin alpha chain, non-erythrocytic 1) up-regulates Membrane_blebbing (phenotype) (indirect).
  Evidence (PMID 9624143; Homo sapiens; Cleaved by CASP3): A-fodrin cleavage contributes to blebbing